TIM54 (SGD:S000003590)
GO-CAM causal activity model. Organism: Saccharomyces cerevisiae S288C.

Annotated activities:
- TIM54 acts in protein insertion into mitochondrial inner membrane [mutant phenotype: PMID 17893242]
Other statements:
- TIM54 (contributes to transmembrane protein transporter activity) [direct assay: PMID 12637749]
- TIM54 (located in mitochondrion) [high throughput direct assay: PMID 24769239]
- TIM54 (part of TIM22 mitochondrial import inner membrane insertion complex) [direct assay: PMID 10637294]